Curated chemical-gene interactions, Comparative Toxicogenomics Database
Organism: organism not stated

Interactions in context:
- the compound binds to and results in decreased activity of CHRM2 protein (PMID 10353596, 11689195, 17180451)

Compound: methoctramine (MeSH C054938)
